Relations of Homo sapiens ZNF529 in Comparative Toxicogenomics Database, through Pathway Commons
Pathway Commons computed the links between genes from records about chemicals. Many just mean that two genes share a chemical or a treatment in the cited papers.

ZNF529 has its expression controlled by NOG [PMID 27188386].
ZNF529 is affected by (+)-catechin [PMID 24763279]; Aflatoxin B2 alpha [PMID 30157460]; N(alpha)-methyl-L-tryptophan [PMID 31054353]; benzo[a]pyrene [PMID 27901495, 30157460]; cisplatin [PMID 27392435]; copper(II) sulfate [PMID 19549813]; cyclosporin A [PMID 20106945]; dorsomorphin [PMID 27188386]; doxorubicin [PMID 29803840]; formaldehyde [PMID 20655997]; hydrogen peroxide [PMID 20044591]; leflunomide [PMID 28988120]; mercury dibromide [PMID 26272509, 27188386]; methylmercury chloride [PMID 28001369]; phenylmercury acetate [PMID 26272509, 27188386]; resorcinol [PMID 22623647]; temozolomide [PMID 31758290]; trichostatin A [PMID 24935251, 26272509, 27188386]; urethane [PMID 28818685]; valproic acid [PMID 23179753, 24383497, 24935251, 26272509, 27188386, 28001369].